Organism: Homo sapiens
Source: CollecTRI2
Regulator class: DNA-binding transcription factor
Content: signed links from curated resources and from text mining of abstracts (ExTRI2); counts in brackets are statements of an increase or a decrease

Repressed targets (1):
- ZNF430 (zinc finger protein 430): ExTRI2; PMID 37217947

Regulator: ZNF100 (zinc finger protein 100)
